[heparan sulfate]-glucosamine 3-sulfotransferase 2
EC 2.8.2.29
Class: Transferases > Transferring sulfur-containing groups > Sulfotransferases
Systematic name: 3'-phosphoadenylyl-sulfate:[heparan sulfate]-glucosamine 3-sulfonotransferase
Also called: glucosaminyl 3-O-sulfotransferase; heparan sulfate D-glucosaminyl 3-O-sulfotransferase; isoform/isozyme 2 (3-OST-2, HS3ST2); 3'-phosphoadenylyl-sulfate:[heparan sulfate]-glucosamine 3-sulfotransferase

[Reaction]
3'-phosphoadenylyl sulfate + [heparan sulfate]-glucosamine = adenosine 3',5'-bisphosphate + [heparan sulfate]-glucosamine 3-sulfate

[Reactions in KEGG]
3'-Phosphoadenylyl sulfate + [Heparan sulfate]-glucosamine <=> Adenosine 3',5'-bisphosphate + [Heparan sulfate]-glucosamine 3-sulfate (R05798)

[Substrates]
3'-phosphoadenylyl sulfate; [heparan sulfate]-glucosamine

[Products]
adenosine 3',5'-bisphosphate; [heparan sulfate]-glucosamine 3-sulfate

[Pathways]
Glycosaminoglycan biosynthesis - heparan sulfate / heparin (map00534)

[Comment]
This enzyme sulfates the residues marked with an asterisk in sequences containing at least -> IdoA2S-> GlcN*-> or -> GlcA2S-> GlcN*-> (symbols as in {iupac/2carb/38::2-Carb-38}). Preference for GlcN2S vs. unmodified GlcN has not yet been established. Additional structural features are presumably required for substrate recognition, since the 3-O-sulfated residue is of low abundance, whereas the above IdoA-containing sequence is quite abundant. This enzyme differs from the other [heparan sulfate]-glucosamine 3-sulfotransferases by modifying selected glucosamine residues preceded by GlcA2S; EC 2.8.2.23 ([heparan sulfate]-glucosamine 3-sulfotransferase 1) prefers GlcA or IdoA, whereas EC 2.8.2.30 ([heparan sulfate]-glucosamine 3-sulfotransferase 3) prefers IdoA2S.

[Orthologs]
[heparan sulfate]-glucosamine 3-sulfotransferase 2 (HS3ST2, K07808): human HS3ST2

[History]
EC 2.8.2.29 created 2001

[References]
Shworak NW et al. Multiple isoforms of heparan sulfate D-glucosaminyl 3-O-sulfotransferase. Isolation, characterization, and expression of human cdnas and identification of distinct genomic loci. J Biol Chem 274:5170-84 (1999) PMID:9988767
Liu J et al. Expression of heparan sulfate D-glucosaminyl 3-O-sulfotransferase isoforms reveals novel substrate specificities. J Biol Chem 274:5185-92 (1999) PMID:9988768
